Pathway figure: Plant Membrane Transport Research in the Post-genomic Era
Paper: Plant Membrane Transport Research in the Post-genomic Era. Ren-Jie Tang, et al. Plant Commun. 2020 Jan 13;1(1):100013. PMC7747983, F3

Caption: A Simplified Diagram of Multiple Molecular Pathways that May Regulate Plant Transport Proteins at Various Levels.At the transcriptional level, transcription factors master the expression of genes encoding plant transport proteins in response to different developmental and environmental cues. After the proteins are synthesized, components in the secretory pathway or other trafficking mechanisms ensure the proper targeting of the transport proteins to the correct membrane fractions for physiological functions. At the post-translational level, multiple covalent modifications such as phosphorylation and ubiquitination may occur on different plant transport proteins to control their abundance, stability, targeting, or activity.
